Caption: Key Gene Expression and Metabolite Accumulation in the Flavonoid Pathway
Paper: Co-Analysis of Transcriptome and Metabolome Reveals Flavonoid Biosynthesis in Macadamia Pericarp Across Developmental Stages. Liang Tao, et al. Foods. 2025 Nov;14(21). PMC12607494, F9
Pathway figure: Co-Analysis of Transcriptome and Metabolome Reveals Flavonoid Biosynthesis in Macadamia Pericarp Across Developmental Stages
